# Tyrosine aminotransferase (TAT, UniProt P17735)

Organism: Homo sapiens
Cofactors: Pyridoxal 5'-phosphate
EC: 2.6.1.5
Copies in the complex: 2

## Reactions catalysed
L-Phenylalanine + Oxoglutaric acid <=> Phenylpyruvic acid + L-Glutamic acid
L-Tyrosine + Oxoglutaric acid <=> 4-Hydroxyphenylpyruvic acid + L-Glutamic acid

## Function
Transaminase involved in tyrosine breakdown. Converts tyrosine to p-hydroxyphenylpyruvate. Can catalyze the reverse reaction, using glutamic acid, with 2-oxoglutarate as cosubstrate (in vitro). Has much lower affinity and transaminase activity towards phenylalanine.